A biochemical reaction

Equation
Isopentenyladenosine-5'-triphosphate + [Reduced NADPH---hemoprotein reductase] + Oxygen <=> trans-Zeatin riboside triphosphate + [Oxidized NADPH---hemoprotein reductase] + H2O

Compounds
  H2O (C00001, H2O)
  Oxygen (C00007, O2)
  [Reduced NADPH---hemoprotein reductase] (C03024)
  [Oxidized NADPH---hemoprotein reductase] (C03161)
  Isopentenyladenosine-5'-triphosphate (C16424, C15H24N5O13P3)
  trans-Zeatin riboside triphosphate (C16428, C15H24N5O14P3)

Substrate-product pairs
  Isopentenyladenosine-5'-triphosphate / trans-Zeatin riboside triphosphate (RC01137)

Pathways
  Zeatin biosynthesis (map00908)
  Metabolic pathways (map01100)
  Biosynthesis of secondary metabolites (map01110)

Name of this reaction: isopentenyladenosine-5'-triphosphate,NADPH---hemoprotein reductase:oxygen oxidoreductase (trans-zeatin-riboside-triphosphate-forming)
KEGG reaction R08053

Orthologs
  cytokinin trans-hydroxylase (CYP735A, K10717): Arabidopsis CYP735A2, CYP735A1

Comment
  CYP735A
